Pathway: protoporphyrin-IX biosynthesis
Organism: Mycolicibacterium vanbaalenii (strain DSM 7251 / JCM 13017 / BCRC 16820 / KCTC 9966 / NRRL B-24157 / PYR-1) (Mycobacterium vanbaalenii)

Class: Porphyrin-containing compound metabolism

Sub-pathway: 5-aminolevulinate from L-glutamyl-tRNA(Glu)
Step 1 of 2: Glutamyl-tRNA reductase, gene hemA (Mvan_0844), UniProt A1T3D2, EC 1.2.1.70
  (S)-4-amino-5-oxopentanoate + tRNA(Glu) + NADP(+) = L-glutamyl-tRNA(Glu) + NADPH + H(+) [RHEA:12344]
  Function: Catalyzes the NADPH-dependent reduction of glutamyl-tRNA(Glu) to glutamate 1-semialdehyde (GSA).
  Evidence for the pathway: by sequence model
Step 2 of 2: Glutamate-1-semialdehyde 2,1-aminomutase, gene hemL (Mvan_0864), UniProt A1T3F2, EC 5.4.3.8
  (S)-4-amino-5-oxopentanoate = 5-aminolevulinate [RHEA:14265]
  Cofactors: pyridoxal 5'-phosphate
  Location: Cytoplasm
  Evidence for the pathway: by sequence model

Sub-pathway: coproporphyrinogen-III from 5-aminolevulinate
Step 2 of 4: Porphobilinogen deaminase, gene hemC (Mvan_0845), UniProt A1T3D3, EC 2.5.1.61
  4 porphobilinogen + H2O = hydroxymethylbilane + 4 NH4(+) [RHEA:13185]
  Cofactors: dipyrromethane
  Function: Tetrapolymerization of the monopyrrole PBG into the hydroxymethylbilane pre-uroporphyrinogen in several discrete steps.
  Evidence for the pathway: by sequence model
Step 4 of 4: Uroporphyrinogen decarboxylase, gene hemE (Mvan_2481), UniProt A1T7Z4, EC 4.1.1.37
  uroporphyrinogen III + 4 H(+) = coproporphyrinogen III + 4 CO2 [RHEA:19865]
  Location: Cytoplasm
  Evidence for the pathway: by sequence model
